SAR1B: innate immunity interactions
Curated in InnateDB. Organism: Homo sapiens.

- ZBTB6 interacts with SAR1B (physical association). anti bait coimmunoprecipitation, epithelial cell, embryonic kidney cell line, PMID 26186194